Valine, leucine and isoleucine biosynthesis in an organism that the file does not name
Subsystem of OptFlux repository model iMF721, a genome-scale metabolic model of an organism that the file does not name. It holds 11 reactions and 9 genes.
The model file names no subsystems; reactions are grouped by the subsystem or pathway that their identifiers have in BiGG, VMH, KEGG or MetaCyc, so a group may be only a fragment of its pathway.

reaction | equation | compartment | EC | gene rule | PMID
2-Isopropylmalate hydro-lyase | 2-Isopropylmalate <=> H2O + 2-Isopropylmaleate | cytosol | 4.2.1.33 | PSHAa2891 and PSHAa2892 | -
3-Isopropylmalate hydro-lyase | 3-Isopropylmalate <=> H2O + 2-Isopropylmaleate | cytosol | 4.2.1.33 | PSHAa2891 and PSHAa2892 | -
3-Carboxy-3-hydroxy-4-methylpentanoate 3-methyl-2-oxobutanoate-lyase | CoA + H+ + 2-Isopropylmalate <=> H2O + Acetyl-CoA + 3-Methyl-2-oxobutanoate | cytosol | 4.1.3.12 | PSHAa2894 | -
L-Valine:pyruvate aminotransferase | Pyruvate + L-Valine <=> L-Alanine + 3-Methyl-2-oxobutanoate | cytosol | 2.6.1.66 | PSHAa1703 | -
(S)-2-Aceto-2-hydroxybutanoate:NADP+ oxidoreductase (isomerizing) | 2-Aceto-2-hydroxybutanoate <=> (R)-3-Hydroxy-3-methyl-2-oxopentanoate | cytosol | 1.1.1.86 | PSHAa0849 | -
(R)-2,3-Dihydroxy-3-methylpentanoate:NADP+ oxidoreductase | NADP + 2,3-Dihydroxy-3-methylvalerate <=> NADPH + H+ + (R)-3-Hydroxy-3-methyl-2-oxopentanoate | cytosol | 1.1.1.86 | PSHAa0849 | -
L-Isoleucine:NAD+ oxidoreductase(deaminating) | H2O + NAD + L-Isoleucine <=> NADH + NH3 + H+ + 3MOP | cytosol | 1.4.1.9 | PSHAa1167 | -
(R)-2,3-Dihydroxy-3-methylbutanoate:NADP+ oxidoreductase | NADP + 2,3-Dihydroxy-isovalerate <=> NADPH + H+ + 2-Oxo-3-hydroxyisovalerate | cytosol | 1.1.1.86 | PSHAa0849 | -
(R)-2,3-Dihydroxy-3-methylpentanoate hydro-lyase | 2,3-Dihydroxy-3-methylvalerate => H2O + 3MOP | cytosol | 4.2.1.9 | (PSHAa2769) or (PSHAb0129) | -
3-Isopropylmalate:NAD+ oxidoreductase | NAD + 3-Isopropylmalate <=> NADH + H+ + 2-isopropyl-3-oxosuccinate | cytosol | 1.1.1.85 | AUTOCOMPLETION | -
2-Oxo-4-methyl-3-carboxypentanoate decarboxylation | H+ + 2-isopropyl-3-oxosuccinate => CO2 + 4MOP | cytosol | - | none (spontaneous) | -